Possible Homo sapiens genes, matched automatically to the figure's text: LARS1, INSR, IGF1R, INSRR, EGFR, CLTA, CLTB, CLTC, HIF1A, SETD2, ARNT, NECTIN1, NR1I2, ATP6AP2, ADSL

Caption: Putative key signaling pathways associated with resistance to VPAHPND involved in L. vannamei. This represents the cellular process of gill cells at 0 and 6 h post-infection. The upregulated genes in the susceptible or resistant family are shown in blue or red font, respectively. INSR, insulin-like peptide receptor; EGFR, epidermal growth factor receptor; LARS, leucine-tRNA ligase; PRR, pattern recognition receptor; AMP, antimicrobial peptide.
Paper: Comparative transcriptomic analysis of gill reveals genes belonging to mTORC1 signaling pathway associated with the resistance trait of shrimp to VPAHPND . Yuan Liu, et al. Front Immunol. 2023;14:1150628. PMC10151482, F8
Pathway figure: Comparative transcriptomic analysis of gill reveals genes belonging to mTORC1 signaling pathway associated with the resistance trait of shrimp to VPAHPND
